Vanillin production from glucose by de novo biosynthetic pathways
Genetic Engineering Approaches for the Microbial Production of Vanillin. Luísa D. F. Santos, et al. Biomolecules. 2024 Nov;14(11). PMC11591617, F12

Vanillin production from glucose by de novo biosynthetic pathways. (A) Vanillin biosynthetic pathways. The arrows representing the reactions are coloured as follows: grey—primary metabolism (e.g., shikimate pathway); blue—conversion of dehydroshikimic acid into vanillin; orange—conversion of chorismate into protocatechuic acid; yellow—conversion of hydroxyphenylpyruvate into protocatechualdehyde; and magenta—conversion of vanillin in vanillin glucoside. Green arrows and enzyme names indicate that the enzymes catalysing the reactions are overexpressed in optimised chassis. Red dotted arrows marked with an X and red enzyme names indicates that the enzyme catalysing the reactions are absent in optimised chassis, following the inactivation of the endogenous genes encoding the corresponding enzymes. (B) Strategies to improve the SAM supply for methylation step. (C) Modified steps of glycolysis or nitrogen metabolism to improve the NADPH supply. (D) Strategies to improve the E4P precursor supply. For panels B, C, and D, the green and red arrows and protein names are used, as in panel A, to indicate overexpression or absence, respectively. Abbreviations of metabolites: Ac-CoA—Acetyl-Coenzyme A; Ace—Acetate; AcP—acetyl phosphate; DAHP—3-deoxy-D-arabino-heptulosonate-7-phosphate; DHGA—3,4-dihydroxyphenylglyoxylate; DHMA—3,4-dihydroxymandelate; DHQ—3-dehydroquinic acid; DHS—3-dehydroshikimic acid; 1,3DPG—3-phospho-D-glyceroyl-phosphate; E4P—erythrose-4-phosphate; F6P—fructose 6-phosphate; GAP—D-glyceraldehyde 3-phosphate; G6P—glucose 6-phosphate; HCys—homocysteine; HMA—hydroxymandelate; HPP—hydroxyphenylpyruvate; Met—Methionine; PEP—phosphoenolpyruvate; Pyr—pyruvate; SAH—S-adenosyl-L-homocysteine; SAM—S-adenosylmethionine; SRH—S-ribosyl-L-homocysteine; Trp—Tryptophan. Abbreviations of proteins: ACAR—Aromatic carboxylic acid reductase; AroB—DHQ synthase; AroD—DHQ dehydratase; AroE—Shikimate dehydrogenase; AroF, AroG, AroH—DAHP synthase feedback-regulated isoenzymes; AroZ, 3DSD—3-dehydroshikimate dehydratase; BFD—Benzoylformate decarboxylase; CPL—Chorismate-pyruvate lyase; GapC—GAP dehydrogenase; GDH1/GDH2—NADP+/NAD+-dependent glutamate dehydrogenases; GPP1—glycerol-1-phosphate; HBH—Hydroxybenzoate hydroxylase; HmaS—Hydroxymandelate synthase; HMO—Hydroxymandelate oxidase; HpaBC—Two-component flavin-dependent monooxygenase; LuxS—S-ribosylhomocysteine lyase; MetE, MetH—Methionine synthases; MetJ—transcription regulator of methionine biosynthetic gene cluster; MetK—SAM synthetase; Mtn—5′-methylthioadenosine/S-adenosylhomocysteine nucleosidase; OMT—O-methyltransferase; PDC1—pyruvate decarboxylase; Pos5c—cytosol-relocalised NADH kinase; PpsA—phosphoenolpyruvate synthase; PPTase—Phosphopantetheine transferase; Pta—phosphotransacetylase; TktA—Transketolase; UGT—UDP-glycosyltransferase; Xfpk—phosphoketolase

Text mining of the figure suggests these Homo sapiens genes: FLVCR1, RASA1, RGS6, LNCAROD, DHPS, PIEZO1, PAEP, PREP, PTPN22, HBA1, HBA2, ATP8A2, DECR1, ACSM3, SLC35A2, UGT1A, UGT1A1, UGT1A2P, UGT1A3, UGT1A4, UGT1A5, UGT1A6, UGT1A7, UGT1A8, UGT1A9, UGT1A10, UGT1A11P, UGT1A12P, UGT1A13P, UGT2A1, UGT2A2, UGT2A3, UGT2B4, UGT2B7, UGT2B10, UGT2B11, UGT2B15, UGT2B17, UGT2B24P, UGT2B25P, UGT2B26P, UGT2B27P, UGT2B28, UGT2B29P, UGT3A1, UGT3A2, UGT8, CFB, CFP, HEPH, XS, WDTC1, NDUFAB1, CPAT1, F11, PTCRA, SPTA1, BRCA2, FANCD2, PSEN1, GLUD1, GLUD2, GPD2, ACE
